# pyruvate dehydrogenase phosphatase regulatory subunit
KEGG ortholog K17509
Symbol: PDPR

Functional classification:
  KEGG Orthology (KO) > Brite Hierarchies > Protein families: metabolism > Protein phosphatases and associated proteins
  Protein phosphatases and associated proteins > Protein serine/threonine phosphatases > Mg2+- or Mn2+- dependent protein phosphatases (PPMs) > Pyruvate dehydrogenase phosphatases > Regulatory subunit

Genes in model organisms:
  Homo sapiens (human): PDPR
  Mus musculus (house mouse): Pdpr
  Drosophila melanogaster (fruit fly): CG3626
  Caenorhabditis elegans (nematode): pdpr-1
  Rattus norvegicus (rat): Pdpr
  Danio rerio (zebrafish): pdpr

Cross-references:
  GO: 0019909

References:
  Yan J et al. Role of the regulatory subunit of bovine pyruvate dehydrogenase phosphatase. Proc Natl Acad Sci U S A 93:4953-6 (1996) PMID:8643510
